A drug

Properties
- Formula: C17H16Cl2N2O2
- Exact mass: 350.0589
- Mol weight: 351.22

Efficacy
- Antiviral, Reverse transcriptase inhibitor

Targets
- HIV-1 reverse transcriptase

Pathways of the targets
- Viral genome structure (ko03230)
- Viral replication (ko03240)
- Viral life cycle - HIV-1 (ko03250)

Class
- Antiviral
- DG01889  Non-nucleoside reverse transcriptase inhibitor (NNRTI)
- DG03107  Anti-HIV agent
- DG01656  HIV reverse transcriptase inhibitor

This drug is Loviride (USAN/INN).
KEGG drug D04786

Classification
- Drug groups > Antiviral > DG01889  Non-nucleoside reverse transcriptase inhibitor (NNRTI)
- Drug groups > Antiviral > DG03107  Anti-HIV agent > DG01656  HIV reverse transcriptase inhibitor
- Antimicrobials > Antivirals > Genome replication inhibitor > HIV reverse transcriptase inhibitor

Cross-references
- CAS: 147362-57-0
- PubChem: 47206596
- LigandBox: D04786
- NIKKAJI: J566.934K
